MNXR140421: reaction in the MetaNetX namespace

Reaction: 2,3-dihydroxy-N-benzoylserine dimer (MNXM147626) + N-(2,3-dihydroxybenzoyl)-L-serine (MNXM729151) = N-(2,3-dihydroxybenzoyl)-L-serine trimer (MNXM9396) + H2O (WATER)
Mass and charge balanced.
Compounds:
- 2,3-dihydroxy-N-benzoylserine dimer (MNXM147626; chebi:197975), C20H20N2O11, charge 0, SMILES O=C(N[C@@H](COC(=O)[C@H](CO)NC(=O)C1=C(O)C(O)=CC=C1)C(=O)O)C1=C(O)C(O)=CC=C1
- N-(2,3-dihydroxybenzoyl)-L-serine (MNXM729151; chebi:58154), C10H10NO6, charge -1, SMILES O=C(N[C@@H](CO)C(=O)[O-])C1=CC=CC(O)=C1O
- N-(2,3-dihydroxybenzoyl)-L-serine trimer (MNXM9396; chebi:143020), C30H28N3O16, charge -1, SMILES O=C(N[C@@H](COC(=O)[C@H](COC(=O)[C@H](CO)NC(=O)C1=C(O)C(O)=CC=C1)NC(=O)C1=C(O)C(O)=CC=C1)C(=O)[O-])C1=C(O)C(O)=CC=C1
- H2O (WATER; mnx:WATER), H2O, charge 0, SMILES [H]O[H]
EC numbers: 3.1.1

The same reaction in each source database:
- MetaCyc RXN-14478: N-(2,3-dihydroxybenzoyl)-L-serine trimer + H2O => N-(2,3-dihydroxybenzoyl)-L-serine dimer + N-(2,3-dihydroxybenzoyl)-L-serine + H+
- ModelSEED rxn48021: H2O + (2,3-dihydroxybenzoylserine)3 = H+ + 2,3-Dihydroxy-N-benzoyl-L-serine + (2,3-dihydroxybenzoylserine)2
